MNXR130359: reaction in the MetaNetX namespace

Reaction: 3beta-Hydroxytibolone + NADP(+) = H(+) + tibolone + NADPH
Mass and charge balanced.
Compounds:
- 3beta-Hydroxytibolone (MNXM166281; sabiorkM:26325), C21H30O2, charge 0, SMILES C#C[C@]1(O)CC[C@H]2[C@@H]3[C@H](C)CC4=C(CC[C@H](O)C4)[C@H]3CC[C@@]21C
- NADP(+) (MNXM5; chebi:58349), C21H25N7O17P3, charge -3, SMILES NC(=O)C1=CC=C[N+]([C@@H]2O[C@H](COP(=O)([O-])OP(=O)([O-])OC[C@H]3O[C@@H](N4C=NC5=C4N=CN=C5N)[C@H](OP(=O)([O-])[O-])[C@@H]3O)[C@@H](O)[C@H]2O)=C1
- H(+) (MNXM1; mnx:PROTON), H, charge 1, SMILES [H+]
- tibolone (MNXM732655; chebi:32223), C21H28O2, charge 0, SMILES C#C[C@]1(O)CC[C@H]2[C@@H]3[C@H](C)CC4=C(CCC(=O)C4)[C@H]3CC[C@@]21C
- NADPH (MNXM738702; chebi:57783), C21H26N7O17P3, charge -4, SMILES NC(=O)C1=CN([C@@H]2O[C@H](COP(=O)([O-])OP(=O)([O-])OC[C@H]3O[C@@H](N4C=NC5=C4N=CN=C5N)[C@H](OP(=O)([O-])[O-])[C@@H]3O)[C@@H](O)[C@H]2O)C=CC1
EC numbers: 1.1.1

The same reaction in each source database:
- SABIO-RK 11261: NADPH + Tibolone = NADP+ + 3beta-Hydroxytibolone
